Gluconeogenesis, 3-dehydroquinate biosynthesis II in Methanothermobacter thermautotrophicus str. Delta H
Subsystem of Casini2022 - genome scale metabolic model (iMTD22IC) of Methanothermobacter thermautotrophicus Delta H (BioModels MODEL2211290001), a genome-scale metabolic model of Methanothermobacter thermautotrophicus str. Delta H. It holds 1 reaction and 1 gene.

1. tpiA:Triosephosphate isomerase (TPI), EC 5.3.1.1
   D-Glyceraldehyde 3-phosphate, Glyceraldehyde 3-phosphate ⇌ Glycerone phosphate, Dihydroxyacetone phosphate  (cytosol)
   Genes: ISG35_04930